Automatic matches of the figure's words to Homo sapiens gene names (unchecked): BDNF, SIRT1, MT-CO2, PPARA, MTOR, NRF1, TFAM

Caption: Schematic representation of the molecular pathways linking exercise-induced myokines (irisin, IL-6, and BDNF) and adipokines (adiponectin) to KP regulation and neuroprotection. Adiponectin inhibits NF-κB signaling via AMPK/SIRT1 activation, reducing the levels of proinflammatory cytokines (IL-6, TNF-α, IL-1β, and COX-2) and downregulating IDO, thereby limiting peripheral KYN accumulation. AMPK, which is activated by adiponectin, irisin and IL-6, stimulates PGC-1α and PPARα, which enhance KAT activity and favor the production of KYNA over QA. Through PI3K/Akt and Ras/Raf/MEK/ERK signaling, irisin and BDNF promote cell survival, neuroprotection, and mitochondrial biogenesis and reduce oxidative stress while also indirectly sustaining KAT activity. Crosstalk between AMPK, Akt, ERK1/2, and CREB integrates metabolic and neurotrophic signals, leading to increased cellular resilience, protein synthesis, and neuroprotection. Collectively, these pathways remodel the KP toward a neuroprotective profile (↑ KYNA/QA ratio) and reduce neurotoxic drive in the brain. (AMPK—AMP-activated protein kinase, Akt—Protein kinase B, BDNF—Brain-derived neurotrophic factor, COX-2—Cyclooxygenase-2, CREB—cAMP response element-binding protein, ERK1/2—Extracellular signal-regulated kinases ½, GSK3—Glycogen synthase kinase 3, IDO—Indoleamine 2,3-dioxygenase, IL-1β—Interleukin-1 beta, IL-6—Interleukin-6, IRF1—Interferon regulatory factor 1, KAT—Kynurenine aminotransferase, KP—Kynurenine pathway, KYNA—Kynurenic acid, mTOR—Mechanistic target of rapamycin, NF-κB—Nuclear factor kappa B, NRF1—Nuclear respiratory factor 1, PGC-1α—Peroxisome proliferator-activated receptor gamma coactivator 1-alpha, PI3K—Phosphatidylinositol-3-kinase, PPARα—Peroxisome proliferator-activated receptor alpha, QA—Quinolinic acid, Raf—Rapidly accelerated Fibrosarcoma kinase, Ras—RBat sarcoma oncogene family GTPase, SIRT1—Sirtuin 1, TFAM—Mitochondrial transcription factor A, TNF-α—Tumor necrosis factor alpha, TrkB—Tropomyosin receptor kinase B, down arrow ↓ indicate decrease, up arrow ↑ indicate increase, an X on a line indicates blocking)
Paper: Kynurenine Pathway Metabolites as Mediators of Exercise-Induced Mood Enhancement, Fatigue Resistance, and Neuroprotection. Amelia Tero-Vescan, et al. Int J Mol Sci. 2026 Jan;27(1). PMC12785747, F3
Pathway figure: Molecular pathways linking exercise-induced myokines (irisin, IL-6, and BDNF) and adipokines (adiponectin) to KP regulation and neuroprotection
